Reaction: ribostamycin:NAD+ 3''-oxidoreductase
KEGG reaction R11265

Equation
Ribostamycin + NAD+ <=> 3''-Oxoribostamycin + NADH + H+

Compounds
NAD+ (C00003, C21H28N7O14P2)
NADH (C00004, C21H29N7O14P2)
H+ (C00080, H)
Ribostamycin (C01759, C17H34N4O10)
3''-Oxoribostamycin (C21176, C17H32N4O10)

Substrate-product pairs
Ribostamycin / 3''-Oxoribostamycin (RC00182)

Pathways
Neomycin, kanamycin and gentamicin biosynthesis (map00524)
Biosynthesis of secondary metabolites (map01110)

Enzymes
(EC 1.1.1.-)

Orthologs
NAD+-dependent dehydrogenase (btrE, K20569)
